# Itgad
Organism: Mus musculus
Protein name: Integrin alpha-D

Ligands in cell-cell communication lists:
1. Fga (Fibrinogen alpha chain): listed by Cain 2020, LIANA mouse consensus, NicheNet v1, OmniPath ligrecextra; predicted; PMID 32196115
2. Vcam1 (Vascular cell adhesion protein 1): listed by Cain 2020, ConnectomeDB2025, Ding 2016, NicheNet v1; inferred from the human pair; PMID 10438935
3. Itgb2 (Integrin beta-2): listed by NicheNet v1; predicted
4. Q3UPN1: listed by OmniPath ligrecextra; stimulation; PMID 10438935